Stabilization and accumulation of cytoplasmic beta-catenin (Xenopus) ( Xenopus axis formation Wnt signaling pathway Diagram )

Organism: Xenopus laevis
Source: INOH (Pathway Commons 12) P251

References, PMID: 15473860

Steps in order:

1. Phosphorylation reaction
Inputs: LRP5/6
Outputs: LRP5/6_p {phosphorylated}
Compartment: plasma membrane (integral to plasma membrane)
Where:
  LRP5/6: any of LRP6, LRP5
  LRP5/6_p: any of LRP6, LRP5
References, PMID: 15473860, 14731402
Next: step 3

2. Dissociation
Inputs: Axin:APC:beta-catenin:GSK-3 {form 2}
Outputs: Axin (axin1.L) + APC (apc.L) + GSK-3 (gsk3b.L) + beta-catenin (ctnnb1.L)
Compartment: cytosol
Where:
  Axin:APC:beta-catenin:GSK-3 {form 2} = complex of Axin (axin1.L), GSK-3 (gsk3b.L), APC (apc.L), beta-catenin (ctnnb1.L)
References, PMID: 15473860
Follows, from another pathway: Signaling without Wnt (Xenopus) ( Xenopus axis formation Wnt signaling pathway Diagram ); Beta catenin degradation signaling (Xenopus) ( Xenopus axis formation Wnt signaling pathway Diagram )
Next: step 3, step 5

3. Binding
Inputs: Axin (axin1.L) [cytosol] + LRP5/6_p {phosphorylated} [plasma membrane (integral to plasma membrane)]
Outputs: Axin:LRP5/6 {form 2} [plasma membrane]
Where:
  Axin:LRP5/6 {form 2} = complex of LRP5/6_p {phosphorylated}, Axin (axin1.L)
References, PMID: 15473860, 14731402
Next: step 7

4. Binding
Inputs: Dsh (dvl2.L) [cytosol] + Frizzled [plasma membrane (integral to plasma membrane)]
Outputs: Frizzled:Dsh {form 2} [plasma membrane]
Where:
  Frizzled: any of FZD9, FZD7, FZD1, FZD8, FZD2, FZD10, FZD5, FZD4, FZD3, FZD6
  Frizzled:Dsh {form 2} = complex of Dsh (dvl2.L), Frizzled
References, PMID: 15473860, 14636582
Next: step 7, step 6, step 5

5. Binding
Inputs: Dsh (dvl2.L) [plasma membrane (extrinsic to internal side of plasma membrane)] + GSK-3 (gsk3b.L) [cytosol] + GBP (frat2.S) [cytosol]
Outputs: Dsh:GBP:GSK-3 [plasma membrane (extrinsic to internal side of plasma membrane)]
Where:
  Dsh:GBP:GSK-3 = complex of GBP (frat2.S), Dsh (dvl2.L), GSK-3 (gsk3b.L)
References, PMID: 10882137, 10684251, 9635432, 15473860, 10428961

6. Phosphorylation reaction
Inputs: Dsh (dvl2.L)
Outputs: Dsh_p (dvl2.L) {phosphorylated}
Compartment: plasma membrane (extrinsic to internal side of plasma membrane)
Enzyme or catalyst: CKIe (csnk1e.L)
References, PMID: 10517632, 10656974

7. Binding
Inputs: Dsh (dvl2.L) + Axin (axin1.L)
Outputs: Dsh:Axin {form 2}
Compartment: plasma membrane (extrinsic to internal side of plasma membrane)
Where:
  Dsh:Axin {form 2} = complex of Dsh (dvl2.L), Axin (axin1.L)
References, PMID: 10688669, 15473860

Members (7): apc.L, axin1.L, csnk1e.L, ctnnb1.L, dvl2.L, frat2.S, gsk3b.L
Homo sapiens genes: FZD1, FZD10, FZD2, FZD3, FZD4, FZD5, FZD6, FZD7, FZD8, FZD9, LRP5, LRP6